References for The Halogen-bond-mediated Artificial Chloride Channel (HACC) Family (TC 1.D.146)
============================================================

Mondal, A., M. Ahmad, D. Mondal, and P. Talukdar. (2023). Progress and prospects toward supramolecular bioactive ion transporters. Chem Commun (Camb) 59: 1917-1938.
Ren, C., X. Ding, A. Roy, J. Shen, S. Zhou, F. Chen, S.F. Yau Li, H. Ren, Y.Y. Yang, and H. Zeng. (2018). A halogen bond-mediated highly active artificial chloride channel with high anticancer activity. Chem Sci 9: 4044-4051.